XMP biosynthesis via salvage pathway in Listeria welshimeri serovar 6b (strain ATCC 35897 / DSM 20650 / CCUG 15529 / CIP 8149 / NCTC 11857 / SLCC 5334 / V8)

Class: Purine metabolism

Sub-pathway: XMP from xanthine
Step 1 of 1: Xanthine phosphoribosyltransferase, gene xpt (lwe1904), UniProt A0AJZ0, EC 2.4.2.22
  XMP + diphosphate = xanthine + 5-phospho-alpha-D-ribose 1-diphosphate [RHEA:10800]
  Location: Cytoplasm
  Function: Converts the preformed base xanthine, a product of nucleic acid breakdown, to xanthosine 5'-monophosphate (XMP), so it can be reused for RNA or DNA synthesis.
  Evidence for the pathway: by sequence model
